iIS312_Epimastigote: *Galactose metabolism
Organism: Trypanosoma cruzi Dm28c
4 reactions and 5 genes.

reaction | equation | compartment | EC | gene rule | PMID
UTP-glucose-1-phosphate uridylyltransferase (irreversible) | D-Glucose 1-phosphate + H+ + UTP ⇌ Diphosphate + UDPglucose | cytosol | 2.7.7.9, 2.7.7.64 | TCDM_02411 | -
Galactokinase | ATP C10H12N5O13P3 + D-Galactose → ADP C10H12N5O10P2 + Alpha-D-Galactose 1-phosphate + H+ | peroxisome/glyoxysome | - | TCDM_00121 or TCDM_00228 | -
UDPglucose 4-epimerase | UDPglucose ⇌ UDPgalactose | peroxisome/glyoxysome | - | TCDM_01584 | -
UDPgalactopyranose mutase | UDPgalactose → UDP-D-galacto-1,4-furanose | cytosol | 5.4.99.9 | TCDM_02308 | -

Genes: TCDM_02411, TCDM_00121, TCDM_00228, TCDM_01584, TCDM_02308